Pathway figure: Gliflozins, Erythropoietin, and Erythrocytosis: Is It Renal Normoxia- or Hypoxia-Driven?
Paper: Gliflozins, Erythropoietin, and Erythrocytosis: Is It Renal Normoxia- or Hypoxia-Driven?. Samuel N. Heyman, et al. J Clin Med. 2023 Jul;12(14):4871. PMC10381125, F1

Caption: A scheme illustrating possible mechanisms involved in gliflozin-associated erythrocytosis. Diabetes induces renal cortical hypoxia and intensifies medullary physiologic hypoxia. Animal studies show that gliflozins restore cortical oxygenation, likely through the inhibition of energy expenditure for SGLT-2-mediated tubular transport. At the same time, outer medullary hypoxia is intensified, conceivably due to increased solute delivery to the distal nephron, enhancing tubular transport in medullary thick limbs. Gliflozins increase EPO synthesis and induce reticulocytosis and erythrocytosis. Peritubular fibroblast-like interstitial cells at the deep cortex and corticicomedullary junction generate renal EPO. The scheme shows that gliflozin-associated intensified EPO synthesis may reflect the enhanced HIF-2-mediated EPO synthesis in response to intensified medullary hypoxia (a canonical pathway). A non-canonical pathway may also exist (Sano’s hypothesis), whereby the restoration of cortical hypoxia in the diabetic kidney reestablishes the capacity of the peritubular interstitial cells to generate EPO (a non-canonical pathway).
